chelerythrine biosynthesis (MetaCyc pathway; reactions matched in BKMS-react)

- (S)-scoulerine 9-O-methyltransferase (EC 2.1.1.117): S-adenosyl-L-methionine + (S)-scoulerine = S-adenosyl-L-homocysteine + (S)-tetrahydrocolumbamine
   note: natural substrates
   ids: KEGG R03835; MetaCyc 2.1.1.117-RXN; SABIO-RK 3591; BRENDA BR1438
- (S)-tetrahydroprotoberberine N-methyltransferase (EC 2.1.1.122): S-Adenosyl-L-methionine + (S)-Canadine <=> S-Adenosyl-L-homocysteine + (S)-N-Methylcanadine
   note: natural substrates
   ids: KEGG R08789; MetaCyc RXN-13806
- reticuline oxidase (EC 1.21.3.3): (S)-reticuline + O2 = (S)-scoulerine + H2O2
   note: natural substrates
   ids: KEGG R03831; MetaCyc RETICULINE-OXIDASE-RXN; BRENDA BR36965
- sanguinarine reductase (EC 1.3.1.107): chelerythrine + NADPH + H+ = dihydrochelerythrine + NADP+
   note: natural substrates
   ids: MetaCyc RXN-15543; BRENDA BS430028
- sanguinarine reductase (EC 1.3.1.107): chelerythrine + NADH + H+ = dihydrochelerythrine + NAD+
   note: natural substrates
   ids: MetaCyc RXN-15543_WOP; BRENDA BS430028_WOP
- (S)-canadine synthase (EC 1.14.19.68): (S)-tetrahydrocolumbamine + dioxygen + reduced [NADPH-hemoprotein reductase] = (S)-canadine + H2O + oxidized [NADPH-hemoprotein reductase]
   note: natural substrates, generic, protein
   ids: MetaCyc 1.1.3.36-RXN
- methyltetrahydroprotoberberine 14-monooxygenase (EC 1.14.14.97): (S)-N-methylcanadine + dioxygen + reduced [NADPH-hemoprotein reductase] = allocryptopine + H2O + oxidized [NADPH-hemoprotein reductase] + H+
   note: natural substrates, generic, protein
   ids: MetaCyc 1.14.13.37-RXN
-  (EC 1.14.14): allocryptopine + reduced [NADPH-hemoprotein reductase] + dioxygen = 6-hydroxy-allocryptopine + oxidized [NADPH-hemoprotein reductase] + H2O
   note: natural substrates, generic, protein
   ids: MetaCyc RXN-13828
- dihydrobenzophenanthridine oxidase (EC 1.5.3.12): dihydrochelerythrine + O2 = chelerythine + H2O2
   note: natural substrates
   ids: MetaCyc RXN-15542; BRENDA BS424776
- no enzyme assigned: 6-hydroxy-allocryptopine = dihydrochelerythrine + H2O
   note: natural substrates
   ids: MetaCyc RXN-15541
Gene names in square brackets are Swiss-Prot proteins with that EC number.